Organism: Homo sapiens
Source: miRTarBase
Content: experimentally tested microRNA to target interactions; genes are those of the organism named

Repressed targets with strong evidence (1):
- SPRY2 (sprouty RTK signaling antagonist 2): Luciferase reporter assay, Immunohistochemistry (IHC) (site AUAGUACUUGCUGCUAUAA); PMID 37097161

microRNA: ebv-miR-BART1-5p
